mannosyl-oligosaccharide 1,3-1,6-alpha-mannosidase
EC 3.2.1.114
Class: Hydrolases > Glycosylases > Glycosidases, i.e. enzymes that hydrolyse O- and S-glycosyl compounds
Systematic name: (1->3)-(1->6)-mannosyl-oligosaccharide alpha-D-mannohydrolase (configuration-retaining)
Also called: MAN2A1 (gene name); MAN2A2 (gene name); mannosidase II; exo-1,3-1,6-alpha-mannosidase; alpha-D-mannosidase II; alpha-mannosidase II; alpha1-3,6-mannosidase; GlcNAc transferase I-dependent alpha1,3[alpha1,6]mannosidase; Golgi alpha-mannosidase II; ManII; 1,3(1,6)-alpha-D-mannosidase; 1,3-(1,6-)mannosyl-oligosaccharide alpha-D-mannohydrolase; (1->3)-(1->6)-mannosyl-oligosaccharide alpha-D-mannohydrolase

[Reaction]
* Man5GlcNAc3-[protein] + 2 H2O = Man3GlcNAc3-[protein] + 2 alpha-D-mannopyranose

[Reactions in KEGG]
* G00013 + 2 H2O <=> G00014 + 2 alpha-D-Mannose (R05984)

[Substrates]
* Man5GlcNAc3-[protein]; H2O

[Products]
* Man3GlcNAc3-[protein]; alpha-D-mannopyranose

[Pathways]
* N-Glycan biosynthesis (map00510)
* Various types of N-glycan biosynthesis (map00513)
* Metabolic pathways (map01100)

[Comment]
* The enzyme, found in plants and animals, participates in the processing of N-glycans in the Golgi apparatus. It removes two mannosyl residues, one linked by alpha1,3 linkage, and the other linked by alpha1,6 linkage, both of which are removed by the same catalytic site. The enzyme is sensitive to swainsonine.

[Orthologs]
* alpha-mannosidase II (MAN2, K01231): human MAN2A2, MAN2A1; Arabidopsis GMII

[History]
* EC 3.2.1.114 created 1986, modified 2018

[References]
* Tulsiani DR et al. Purification and characterization of alpha-D-mannosidase from rat liver golgi membranes. J Biol Chem 252:3227-33 (1977) PMID:863880
* Tabas I and Kornfeld S. The synthesis of complex-type oligosaccharides. III. Identification of an alpha-D-mannosidase activity involved in a late stage of processing of complex-type oligosaccharides. J Biol Chem 253:7779-86 (1978) PMID:212436
* Harpaz N and Schachter H. Control of glycoprotein synthesis. Processing of asparagine-linked oligosaccharides by one or more rat liver Golgi alpha-D-mannosidases dependent on the prior action of UDP-N-acetylglucosamine: alpha-D-mannoside beta 2-N-acetylglucosaminyltransferase I. J Biol Chem 255:4894-902 (1980) PMID:6445359
* Tulsiani DR et al. alpha-D-Mannosidases of rat liver Golgi membranes. Mannosidase II is the GlcNAcMAN5-cleaving enzyme in glycoprotein biosynthesis and mannosidases Ia and IB are the enzymes converting Man9 precursors to Man5 intermediates. J Biol Chem 257:3660-8 (1982) PMID:7061502
* Moremen KW and Robbins PW. Isolation, characterization, and expression of cDNAs encoding murine alpha-mannosidase II, a Golgi enzyme that controls conversion of high mannose to  complex N-glycans. J Cell Biol 115:1521-34 (1991) PMID:1757461
* Misago M et al. Molecular cloning and expression of cDNAs encoding human alpha-mannosidase II and a previously unrecognized alpha-mannosidase IIx isozyme. Proc Natl Acad Sci U S A 92:11766-70 (1995) PMID:8524845
* van den Elsen JM et al. Structure of Golgi alpha-mannosidase II: a target for inhibition of growth and metastasis of cancer cells. EMBO J 20:3008-17 (2001) PMID:11406577
* Athanasopoulos VI et al. The production, purification and characterisation of two novel alpha-D-mannosidases from Aspergillus phoenicis. Carbohydr Res 340:609-17 (2005) PMID:15721331
* Shah N et al. Golgi alpha-mannosidase II cleaves two sugars sequentially in the same catalytic  site. Proc Natl Acad Sci U S A 105:9570-5 (2008) PMID:18599462
* Rose DR. Structure, mechanism and inhibition of Golgi alpha-mannosidase II. Curr Opin Struct Biol 22:558-62 (2012) PMID:22819743
